A KEGG ortholog group

[Functional classification]
KEGG Orthology (KO) > Brite Hierarchies > Protein families: genetic information processing > Transcription factors
KEGG Orthology (KO) > Brite Hierarchies > Protein families: genetic information processing > Ubiquitin system
Transcription factors > Eukaryotic type > Zinc finger > Cys2His2 BTB-ZF factors
Ubiquitin system > Ubiquitin ligases (E3) > Multi subunit type E3 > Cul3 complex > Adoptor and target recognizing subunit (BTB)

The ortholog described above: zinc finger and BTB domain-containing protein 34
KEGG ortholog K10508
Symbol: ZBTB34

[Genes in model organisms]
Homo sapiens (human): ZBTB34
Mus musculus (house mouse): Zbtb34
Rattus norvegicus (rat): Zbtb34
Danio rerio (zebrafish): zbtb34

[References]
Qi J et al. ZBTB34, a novel human BTB/POZ zinc finger protein, is a potential transcriptional repressor. Mol Cell Biochem 290:159-67 (2006) PMID:16718364
